An enzyme

[Reaction]
* Preferentially, release of N-terminal lysine

The enzyme described above: aminopeptidase Y
EC 3.4.11.15
Class: Hydrolases > Acting on peptide bonds (peptidases) > Aminopeptidases
Also called: aminopeptidase Co; aminopeptidase (cobalt-activated); lysyl aminopeptidase

[Comment]
* Requires Co2+; inhibited by Zn2+ and Mn2+. An enzyme best known from Saccharomyces cerevisiae that hydrolyses Lys-NHPhNO2 and, more slowly, Arg-NHPhNO2. Type example of peptidase family M28

[Orthologs]
* aminopeptidase Y (APE3, K01264): budding yeast APE3

[History]
* EC 3.4.11.15 created 1989, modified 1997

[References]
* Achstetter T et al. Aminopeptidase Co, a new yeast peptidase. Biochem Biophys Res Commun 109:341-7 (1982) PMID:6758786
* Yasuhara T et al. Aminopeptidase Y, a new aminopeptidase from Saccharomyces cerevisiae. Purification, properties, localization, and processing by protease B. J Biol Chem 269:13644-50 (1994) PMID:8175799
* Nishizawa M et al. Molecular cloning of the aminopeptidase Y gene of Saccharomyces cerevisiae. Sequence analysis and gene disruption of a new aminopeptidase. J Biol Chem 269:13651-5 (1994) PMID:8175800
